RHEA:48644: prostaglandin H2 = (12S)-hydroxy-(5Z,8E,10E)-heptadecatrienoate + malonaldehyde

Left side:
- prostaglandin H2 [prostaglandin H2(1−)]: CHEBI:57405; formula C20H31O5, charge -1; SMILES CCCCC[C@H](O)/C=C/[C@@H]1[C@@H](C/C=C\CCCC(=O)[O-])[C@@H]2C[C@H]1OO2
Right side:
- (12S)-hydroxy-(5Z,8E,10E)-heptadecatrienoate [12(S)-HHTrE(1−)]: CHEBI:90694; formula C17H27O3, charge -1; SMILES CCCCC[C@H](O)/C=C/C=C/C/C=C\CCCC(=O)[O-]
- malonaldehyde: CHEBI:566274; formula C3H4O2, charge 0; SMILES O=CCC=O
Reaction SMILES (left to right): CCCCC[C@H](O)/C=C/[C@@H]1[C@@H](C/C=C\CCCC(=O)[O-])[C@@H]2C[C@H]1OO2>>CCCCC[C@H](O)/C=C/C=C/C/C=C\CCCC(=O)[O-].[H]C(=O)CC([H])=O
Status: approved, chemically balanced.
Gene Ontology function: GO:0036134 12-hydroxyheptadecatrienoic acid synthase activity
Cross-references: Reactome R-HSA-2161613.4

Enzymes curated in Swiss-Prot (13 proteins, 7 organisms):
- Homo sapiens (Human): TBXAS1, Thromboxane-A synthase (P24557; experimental; PMID:11297515, PMID:22735388, PMID:9873013); CYP2S1, Cytochrome P450 2S1 (Q96SQ9; physiological direction left-to-right; experimental; PMID:21068195); PTGES2, Prostaglandin E synthase 2 (Q9H7Z7; physiological direction left-to-right; experimental; PMID:17585783)
- Macaca fascicularis (Crab-eating macaque) (Cynomolgus monkey): TBXAS1, Thromboxane-A synthase (Q2PG45; by similarity); PTGES2, Prostaglandin E synthase 2 (Q9N0A4; physiological direction left-to-right; experimental; PMID:23426368)
- Bos taurus (Bovine): TBXAS1, Thromboxane-A synthase (Q2KIG5; by similarity); PTGES2, Prostaglandin E synthase 2 (Q66LN0; physiological direction left-to-right; by similarity)
- Danio rerio (Zebrafish) (Brachydanio rerio): ptges2, Prostaglandin E synthase 2 (Q7ZUC7; physiological direction left-to-right; by similarity)
- Mus musculus (Mouse): Tbxas1, Thromboxane-A synthase (P36423; by similarity); Ptges2, Prostaglandin E synthase 2 (Q8BWM0; physiological direction left-to-right; by similarity); Cyp2s1, Cytochrome P450 2S1 (Q9DBX6; physiological direction left-to-right; by similarity)
- Rattus norvegicus (Rat): Tbxas1, Thromboxane-A synthase (P49430; by similarity)
- Sus scrofa (Pig): TBXAS1, Thromboxane-A synthase (P47787; by similarity)

Literature: PMID:10766802, PMID:17585783, PMID:21068195
